Tecovirimat Action Pathway (PW127608)

Organism: Homo sapiens
Category: Drug Action

Summary:
Tecovirimat (Tpoxx) is an antiviral used in the treatment of smallpox, monkeypox and cowpox. In fact, this drug is effective against all orthopoxviruses, including vaccinia, cowpox, ectromelia, rabbitpox, monkeypox and variola virus (smallpox). Tecovirimat was approved by the FDA in July 2018. Tecovirimal is an inhibitor of the P37 protein (VP37 envelope-wrapping protein)) of the orthopoxvirus. This protein is essential to form the wrapping complex of mature virions with late endosomal membranes by interacting with proteins such as Rab9 GTPase and TIP47.. The P37 protein is encoded by a highly conserved gene in all members of the orthopoxvirus genus. When Tecovirimat binds P37, this protein can not interact with the Rab9 GTPase and TIP47, which are components of late endosome-derived transport vesicles. In consequence, there is no formation of the wrapping complex for enveloped virions. This drug is available as an oral tablet and an intravenous formulation.

Compounds and other labels in the diagram:
Protein; Ribosome

References:
PMID 29126136, PMID 20191435, PMID 24100494, PMID 36374026